Carbon metabolism

193 reactions in ModelSEED biochemistry, ordered through shared intermediates.

1. formate:NADP+ oxidoreductase (rxn00103): NADP + Formate <=> NADPH + CO2. EC 1.17.1.10, 1.2.1.43
2. Carbon-dioxide:ammonia ligase (ADP-forming,carbamate-phosphorylating) (rxn00113): H2O + 2 ATP + CO2 + NH3 <=> 2 ADP + Phosphate + 3 H+ + Carbamoylphosphate. EC 6.3.4.16, 6.3.4.16-
3. ATP:carbamate phosphotransferase (rxn00114): ADP + 2 H+ + Carbamoylphosphate => ATP + CO2 + NH3. EC 2.7.2.2
4. (S)-malate:NAD+ oxidoreductase (decarboxylating) (rxn00159): NAD + L-Malate <=> NADH + CO2 + Pyruvate. EC 1.1.1.38, 1.1.1.39
5. ATP:pyruvate,water phosphotransferase (rxn00147): H2O + ATP + Pyruvate <=> Phosphate + AMP + Phosphoenolpyruvate + 2 H+. EC 2.7.9.2; dG'0 -2.5 +/- 0.0 kcal/mol (openTECR)
6. phosphate:oxaloacetate carboxy-lyase (adding phosphate;phosphoenolpyruvate-forming) (rxn00251): H2O + CO2 + Phosphoenolpyruvate => Phosphate + Oxaloacetate + H+. EC 4.1.1.31
7. ATP:oxaloacetate carboxy-lyase (transphosphorylating;phosphoenolpyruvate-forming) (rxn00247): ATP + Oxaloacetate <=> ADP + CO2 + Phosphoenolpyruvate. EC 4.1.1.49
8. ATP:pyruvate 2-O-phosphotransferase (rxn00148): ATP + Pyruvate <=> ADP + Phosphoenolpyruvate + H+. EC 2.7.1.40; dG'0 4.7 +/- 1.1 kcal/mol (openTECR)
9. ATP:pyruvate,phosphate phosphotransferase (rxn00151): ATP + Phosphate + Pyruvate <=> PPi + AMP + Phosphoenolpyruvate + H+. EC 2.7.9.1; dG'0 3.9 +/- 1.5 kcal/mol (openTECR)
10. 2-phospho-D-glycerate hydro-lyase (phosphoenolpyruvate-forming) (rxn00459): 2-Phospho-D-glycerate <=> H2O + Phosphoenolpyruvate. EC 4.2.1.11; dG'0 -0.8 +/- 0.3 kcal/mol (openTECR)
11. (S)-Malate:NADP+ oxidoreductase(oxaloacetate-decarboxylating) (rxn00161): NADP + L-Malate <=> NADPH + CO2 + Pyruvate. EC 1.1.1.40
12. pyruvate:NAD+ 2-oxidoreductase (CoA-acetylating) (rxn00154): NAD + CoA + Pyruvate <=> NADH + CO2 + Acetyl-CoA. EC 1.2.1.-, 1.2.1.M10, 1.2.4.1, 1.8.1.4, 2.3.1.12
13. acetyl-CoA:phosphate acetyltransferase (rxn00173): Phosphate + Acetyl-CoA <=> CoA + Acetylphosphate. EC 2.3.1.8; dG'0 2.9 +/- 0.2 kcal/mol (openTECR)
14. ATP:acetate phosphotransferase (rxn00225): ATP + Acetate <=> ADP + Acetylphosphate. EC 2.7.2.1, 2.7.2.15; dG'0 3.2 +/- 0.4 kcal/mol (openTECR)
15. (S)-malate:NAD+ oxidoreductase (rxn00248): NAD + L-Malate <=> NADH + Oxaloacetate + H+. EC 1.1.1.299, 1.1.1.37; dG'0 5.6 +/- 1.1 kcal/mol (openTECR)
16. (S)-malate:NADP+ oxidoreductase (rxn00249): NADP + L-Malate <=> NADPH + Oxaloacetate + H+. EC 1.1.1.299, 1.1.1.82; dG'0 5.9 +/- 1.5 kcal/mol (dGPredictor)
17. acetyl-CoA:oxaloacetate C-acetyltransferase (thioester-hydrolysing) (rxn00256): CoA + H+ + Citrate <=> H2O + Acetyl-CoA + Oxaloacetate. EC 2.3.3.1, 2.3.3.16, 2.3.3.3, 4.1.3.7; dG'0 8.6 +/- 0.5 kcal/mol (openTECR)
18. Acetyl-CoA:acetyl-CoA C-acetyltransferase (rxn00178): 2 Acetyl-CoA <=> CoA + Acetoacetyl-CoA. EC 2.3.1.9; dG'0 5.7 +/- 0.6 kcal/mol (openTECR)
19. (S)-3-Hydroxybutanoyl-CoA:NAD+ oxidoreductase (rxn01451): NAD + (S)-3-Hydroxybutyryl-CoA <=> NADH + H+ + Acetoacetyl-CoA. EC 1.1.1.211, 1.1.1.35; dG'0 2.1 +/- 1.7 kcal/mol (openTECR)
20. (S)-3-Hydroxybutanoyl-CoA:NADP+ oxidoreductase (rxn01452): NADP + (S)-3-Hydroxybutyryl-CoA <=> NADPH + H+ + Acetoacetyl-CoA. EC 1.1.1.157; dG'0 5.3 +/- 0.4 kcal/mol (eQuilibrator)
21. acetyl-CoA:oxaloacetate C-acetyltransferase [(pro-S)-carboxymethyl-forming, ADP-phosphorylating] (rxn00257): ATP + CoA + Citrate <=> ADP + Phosphate + Acetyl-CoA + Oxaloacetate. EC 2.3.3.8; dG'0 -0.1 +/- 0.0 kcal/mol (openTECR)
22. acetyl-CoA:L-serine O-acetyltransferase (rxn00423): Acetyl-CoA + L-Serine <=> CoA + O-Acetyl-L-serine. EC 2.3.1.30; dG'0 -1.6 +/- 0.0 kcal/mol (openTECR)
23. O3-acetyl-L-serine:hydrogen-sulfide 2-amino-2-carboxyethyltransferase (rxn00649): H2S + O-Acetyl-L-serine => Acetate + L-Cysteine. EC 2.5.1.47, 2.5.1.65
24. Acetate:CoA ligase (AMP-forming) (rxn00175): ATP + CoA + Acetate <=> PPi + AMP + Acetyl-CoA. EC 6.2.1.1; dG'0 -1.4 +/- 0.5 kcal/mol (openTECR)
25. Acetyl-CoA:carbon-dioxide ligase (ADP-forming) (rxn00533): ATP + Acetyl-CoA + H2CO3 <=> ADP + Phosphate + H+ + Malonyl-CoA. EC 6.4.1.2; dG'0 -2.0 +/- 0.4 kcal/mol (eQuilibrator)
26. Succinate:CoA ligase (ADP-forming) (rxn00285): ATP + CoA + Succinate <=> ADP + Phosphate + Succinyl-CoA. EC 6.2.1.5; dG'0 0.8 +/- 0.0 kcal/mol (openTECR)
27. succinyl-CoA:malate CoA-transferase (rxn00286): Succinyl-CoA + L-Malate <=> Succinate + Malyl-CoA. EC 2.8.3.-, 2.8.3.22; dG'0 -1.0 +/- 2.0 kcal/mol (dGPredictor)
28. (3S)-3-carboxy-3-hydroxypropanoyl-CoA glyoxylate-lyase (acetyl-CoA-forming) (rxn00331): Malyl-CoA <=> Acetyl-CoA + Glyoxalate. EC 4.1.3.24; dG'0 3.5 +/- 0.0 kcal/mol (openTECR)
29. L-Serine:glyoxylate aminotransferase (rxn00424): Glyoxalate + L-Serine <=> Glycine + Hydroxypyruvate. EC 2.6.1.45; dG'0 -0.8 +/- 0.4 kcal/mol (eQuilibrator)
30. D-Glycerate:NAD+ 2-oxidoreductase (rxn01011): NAD + Glycerate <=> NADH + H+ + Hydroxypyruvate. EC 1.1.1.26, 1.1.1.29, 1.1.1.81; dG'0 7.2 +/- 1.2 kcal/mol (openTECR)
31. Succinate:CoA ligase (GDP-forming) (rxn00306): CoA + Succinate + GTP <=> Phosphate + GDP + Succinyl-CoA. EC 6.2.1.4; dG'0 0.2 +/- 0.2 kcal/mol (openTECR)
32. 2-oxoglutarate:ferredoxin oxidoreductase (decarboxylating) (rxn14048): CO2 + H+ + Succinyl-CoA + 2 Reducedferredoxin <=> CoA + 2-Oxoglutarate + 2 Oxidizedferredoxin. EC 1.2.7.3
33. L-Alanine:2-oxoglutarate aminotransferase (rxn00191): 2-Oxoglutarate + L-Alanine <=> Pyruvate + L-Glutamate. EC 2.6.1.2; dG'0 0.2 +/- 0.2 kcal/mol (openTECR)
34. Pyruvate:carbon-dioxide ligase (ADP-forming) (rxn00250): ATP + Pyruvate + H2CO3 <=> ADP + Phosphate + Oxaloacetate + H+. EC 6.4.1.1; dG'0 -0.8 +/- 0.7 kcal/mol (openTECR)
35. (3S)-citryl-CoA oxaloacetate-lyase (acetyl-CoA-forming) (rxn00259): (3S)-Citryl-CoA <=> Acetyl-CoA + Oxaloacetate. EC 4.1.3.34; dG'0 3.3 +/- 0.5 kcal/mol (eQuilibrator)
36. acetyl-CoA: 4-hydroxybutanoate CoA transferase (rxn03641): Acetyl-CoA + 4-Hydroxybutanoate <=> Acetate + 4-Hydroxybutyryl-CoA. EC 2.8.3.-; dG'0 -1.5 +/- 1.5 kcal/mol (dGPredictor)
37. 4-hydroxybutanoyl-CoA hydro-lyase (rxn03642): 4-Hydroxybutyryl-CoA <=> H2O + 3-Butenoyl-CoA. EC 4.2.1.120; dG'0 0.7 +/- 0.5 kcal/mol (eQuilibrator)
38. Vinylacetyl-CoA delta3-delta2-isomerase (rxn02171): 3-Butenoyl-CoA <=> Crotonyl-CoA. EC 5.3.3.3; dG'0 -2.5 +/- 0.8 kcal/mol (eQuilibrator)
39. Butanoyl-CoA:(acceptor) 2,3-oxidoreductase (rxn00868): NADH + H+ + Crotonyl-CoA => NAD + Butyryl-CoA. EC 1.3.1.44, 1.3.8.1; dG'0 -13.7 +/- 0.7 kcal/mol (eQuilibrator)
40. acetyl-CoA:glyoxylate C-acetyltransferase (thioester-hydrolysing, carboxymethyl-forming) (rxn00330): CoA + H+ + L-Malate <=> H2O + Acetyl-CoA + Glyoxalate. EC 2.3.3.9, 4.1.3.2; dG'0 8.1 +/- 0.5 kcal/mol (eQuilibrator)
41. L-erythro-3-Methylmalyl-CoA glyoxylate-lyase (propanoyl-CoA-forming) (rxn00682): Glyoxalate + Propionyl-CoA <=> L-erythro-3-Methylmalyl-CoA. EC 4.1.3.24
42. R05076 (rxn03440): L-erythro-3-Methylmalyl-CoA <=> H2O + Mesaconyl-CoA. EC 4.2.1.148; dG'0 -0.2 +/- 0.5 kcal/mol (eQuilibrator)
43. mesaconyl-CoA C1,C4-CoA-mutase (rxn16143): Mesaconyl-CoA <=> Mesaconyl-C4-CoA. EC 2.8.3.-, 5.4.1.3; dG'0 0.0 +/- 0.0 kcal/mol (eQuilibrator)
44. (3S)-citramalyl-CoA hydro-lyase (mesaconyl-C4-CoA-forming) (rxn16142): H2O + Mesaconyl-C4-CoA <=> L-Citramalyl-CoA. EC 4.2.1.153; dG'0 -1.6 +/- 0.5 kcal/mol (eQuilibrator)
45. (3S)-citramalyl-CoA pyruvate-lyase (acetyl-CoA-forming) (rxn00177): L-Citramalyl-CoA <=> Pyruvate + Acetyl-CoA. EC 4.1.3.24, 4.1.3.25; dG'0 3.1 +/- 0.4 kcal/mol (eQuilibrator)
46. pyruvate:ferredoxin 2-oxidoreductase (CoA-acetylating) (rxn13974): CO2 + Acetyl-CoA + H+ + 2 Reducedferredoxin <=> CoA + Pyruvate + 2 Oxidizedferredoxin. EC 1.2.7.-, 1.2.7.1
47. carbon-monoxide,water:ferredoxin oxidoreductase (rxn07189): H2O + CO + Oxidizedferredoxin <=> CO2 + 3 H+ + Reducedferredoxin. EC 1.2.7.4
48. Formate:NAD+ oxidoreductase (rxn00371): NAD + Formate <=> NADH + CO2. EC 1.17.1.9, 1.2.1.2
49. Formamide amidohydrolase (rxn00374): H2O + Formamide <=> NH3 + Formate. EC 3.5.1.49; dG'0 -17.8 +/- 1.2 kcal/mol (Group contribution)
50. O-phospho-L-serine phosphohydrolase (rxn00420): H2O + phosphoserine => Phosphate + L-Serine. EC 3.1.3.3; dG'0 -2.5 +/- 0.5 kcal/mol (openTECR)
51. L-serine ammonia-lyase (rxn00165): L-Serine => NH3 + Pyruvate. EC 4.2.1.13, 4.3.1.17, 4.3.1.19; dG'0 -7.5 +/- 0.9 kcal/mol (Group contribution)
52. 2-dehydro-3-deoxy-D-gluconate-6-phosphate D-glyceraldehyde-3-phosphate-lyase (rxn03884): 2-Keto-3-deoxy-6-phosphogluconate <=> Pyruvate + Glyceraldehyde3-phosphate. EC 4.1.2.-, 4.1.2.14; dG'0 3.9 +/- 0.1 kcal/mol (openTECR)
53. D-glyceraldehyde-3-phosphate aldose-ketose-isomerase (rxn00747): Glyceraldehyde3-phosphate <=> Glycerone-phosphate. EC 5.3.1.1; dG'0 -1.9 +/- 0.1 kcal/mol (openTECR)
54. Sedoheptulose 1,7-bisphosphate D-glyceraldehyde-3-phosphate-lyase (rxn01334): Sedoheptulose 1,7-bisphosphate <=> Glycerone-phosphate + D-Erythrose4-phosphate. EC 4.1.2.-, 4.1.2.13; dG'0 4.1 +/- 0.7 kcal/mol (eQuilibrator)
55. ATP:glycerone phosphotransferase (rxn00744): ATP + Glycerone <=> ADP + H+ + Glycerone-phosphate. EC 2.7.1.29; dG'0 -3.1 +/- 1.5 kcal/mol (dGPredictor)
56. D-fructose-1,6-bisphosphate D-glyceraldehyde-3-phosphate-lyase (glycerone-phosphate-forming) (rxn00786): D-fructose-1,6-bisphosphate <=> Glycerone-phosphate + Glyceraldehyde3-phosphate. EC 4.1.2.13; dG'0 5.6 +/- 0.5 kcal/mol (openTECR)
57. D-glyceraldehyde 3-phosphate:NADP+ oxidoreductase (rxn00779): H2O + NADP + Glyceraldehyde3-phosphate => NADPH + 2 H+ + 3-Phosphoglycerate. EC 1.2.1.9; dG'0 -11.7 +/- 1.5 kcal/mol (dGPredictor)
58. ATP:3-phospho-D-glycerate 1-phosphotransferase (rxn01100): ATP + 3-Phosphoglycerate <=> ADP + 1,3-Bisphospho-D-glycerate. EC 2.7.2.3; dG'0 4.9 +/- 0.3 kcal/mol (openTECR)
59. D-glyceraldehyde-3-phosphate:NAD+ oxidoreductase (phosphorylating) (rxn00781): NAD + Phosphate + Glyceraldehyde3-phosphate <=> NADH + H+ + 1,3-Bisphospho-D-glycerate. EC 1.2.1.12, 1.2.1.59; dG'0 0.5 +/- 0.6 kcal/mol (openTECR)
60. D-glyceraldehyde-3-phosphate:NADP+ oxidoreductase (phosphorylating) (rxn00782): NADP + Phosphate + Glyceraldehyde3-phosphate <=> NADPH + H+ + 1,3-Bisphospho-D-glycerate. EC 1.2.1.13, 1.2.1.59; dG'0 0.3 +/- 1.5 kcal/mol (dGPredictor)
61. Succinate:CoA ligase (IDP-forming) (rxn00520): CoA + Succinate + ITP <=> Phosphate + Succinyl-CoA + IDP. EC 6.2.1.4; dG'0 -0.0 +/- 1.5 kcal/mol (dGPredictor)
62. succinate-semialdehyde:NADP+ oxidoreductase (CoA-acylating) (rxn16140): NADPH + H+ + Succinyl-CoA <=> NADP + CoA + 4-Oxobutanoate. EC 1.2.1.76; dG'0 2.0 +/- 0.7 kcal/mol (eQuilibrator)
63. 4-Hydroxybutanoate:NAD+ oxidoreductase (rxn01201): NAD + 4-Hydroxybutanoate <=> NADH + H+ + 4-Oxobutanoate. EC 1.1.1.61, 1.2.1.16; dG'0 -1.4 +/- 0.8 kcal/mol (openTECR)
64. R09281 (rxn16141): NADP + 4-Hydroxybutanoate <=> NADPH + H+ + 4-Oxobutanoate. EC 1.1.1.-, 1.1.1.co, 1.2.1.16; dG'0 0.8 +/- 0.0 kcal/mol (openTECR)
65. (R)-Methylmalonyl-CoA CoA-carbonylmutase (rxn00602): L-methylmalonyl-CoA <=> Succinyl-CoA. EC 5.4.99.2; dG'0 -1.8 +/- 0.1 kcal/mol (openTECR)
66. 2-Oxoglutarate dehydrogenase complex (rxn08094): NAD + CoA + 2-Oxoglutarate <=> NADH + CO2 + Succinyl-CoA. EC 1.2.1.M9, 1.2.4.2, 1.8.1.4, 2.3.1.61
67. RXN-8807.c (rxn25164): Acetyl-CoA + Succinate <=> Acetate + Succinyl-CoA. EC 2.8.3.18; dG'0 -1.5 +/- 1.5 kcal/mol (dGPredictor)
68. (S)-malate hydro-lyase (fumarate-forming) (rxn00799): L-Malate <=> H2O + Fumarate. EC 4.2.1.2; dG'0 0.9 +/- 0.1 kcal/mol (openTECR)
69. Succinate:(acceptor) oxidoreductase (rxn00288): Fumarate + FADH2 => FAD + Succinate. EC 1.3.99.1
70. (S)-Malate:CoA ligase (ADP-forming) (rxn00934): ATP + CoA + L-Malate <=> ADP + Phosphate + Malyl-CoA. EC 6.2.1.9; dG'0 -1.3 +/- 2.0 kcal/mol (dGPredictor)
71. Citrate:CoA ligase (ADP-forming) (rxn00971): ATP + CoA + Citrate <=> ADP + Phosphate + (3S)-Citryl-CoA. EC 6.2.1.18; dG'0 -1.7 +/- 0.5 kcal/mol (eQuilibrator)
72. citrate hydroxymutase (rxn00973): Citrate <=> Isocitrate. EC 4.2.1.3; dG'0 1.8 +/- 0.4 kcal/mol (openTECR)
73. Isocitrate:NADP+ oxidoreductase (decarboxylating) (rxn00198): NADP + Isocitrate <=> NADPH + CO2 + 2-Oxoglutarate. EC 1.1.1.42
74. L-Aspartate:2-oxoglutarate aminotransferase (rxn00260): 2-Oxoglutarate + L-Aspartate <=> L-Glutamate + Oxaloacetate. EC 2.6.1.1; dG'0 1.1 +/- 0.1 kcal/mol (openTECR)
75. 3-Phosphoserine:2-oxoglutarate aminotransferase (rxn02914): 2-Oxoglutarate + phosphoserine <=> L-Glutamate + 3-Phosphonooxypyruvate. EC 2.6.1.52; dG'0 2.8 +/- 0.5 kcal/mol (openTECR)
76. 3-Phospho-D-glycerate:NAD+ 2-oxidoreductase (rxn01101): NAD + 3-Phosphoglycerate <=> NADH + H+ + 3-Phosphonooxypyruvate. EC 1.1.1.95; dG'0 7.7 +/- 1.3 kcal/mol (openTECR)
77. beta-D-Glucose:NAD+ 1-oxoreductase (rxn01108): NAD + beta-D-Glucose <=> NADH + H+ + Gluconolactone. EC 1.1.1.118, 1.1.1.47; dG'0 -1.1 +/- 0.7 kcal/mol (openTECR)
78. D-Glucono-1,5-lactone lactonohydrolase (rxn01107): H2O + Gluconolactone => H+ + GLCN. EC 3.1.1.17; dG'0 -8.0 +/- 1.7 kcal/mol (dGPredictor)
79. D-gluconate hydro-lyase (2-dehydro-3-deoxy-D-gluconate-forming) (rxn01121): GLCN => H2O + 2-keto-3-deoxygluconate. EC 4.2.1.140, 4.2.1.39; dG'0 -11.7 +/- 1.9 kcal/mol (dGPredictor)
80. ATP:2-dehydro-3-deoxy-D-gluconate 6-phosphotransferase (rxn01123): ATP + 2-keto-3-deoxygluconate <=> ADP + H+ + 2-Keto-3-deoxy-6-phosphogluconate. EC 2.7.1.178, 2.7.1.45; dG'0 -3.6 +/- 1.5 kcal/mol (dGPredictor)
81. beta-D-Glucose:NADP+ 1-oxoreductase (rxn01109): NADP + beta-D-Glucose <=> NADPH + H+ + Gluconolactone. EC 1.1.1.119, 1.1.1.47; dG'0 -0.4 +/- 0.7 kcal/mol (openTECR)
82. D-glucose:NADP+ 1-oxidoreductase (rxn04945): NADP + D-Glucose <=> NADPH + H+ + Gluconolactone. EC 1.1.1.119, 1.1.1.360; dG'0 -0.4 +/- 0.7 kcal/mol (openTECR)
83. D-glucose:NADP+ 1-oxidoreductase (rxn15662): NADP + alpha-D-Glucose <=> NADPH + H+ + Gluconolactone. EC 1.1.1.119; dG'0 -0.4 +/- 0.7 kcal/mol (openTECR)
84. Sedoheptulose 1,7-bisphosphate 1-phosphohydrolase (rxn01345): H2O + Sedoheptulose 1,7-bisphosphate => Phosphate + Sedoheptulose7-phosphate. EC 3.1.3.11, 3.1.3.37; dG'0 -4.2 +/- 0.8 kcal/mol (eQuilibrator)
85. Sedoheptulose-7-phosphate:D-glyceraldehyde-3-phosphate glycolaldehyde transferase (rxn01200): Glyceraldehyde3-phosphate + Sedoheptulose7-phosphate <=> ribose-5-phosphate + D-Xylulose5-phosphate. EC 2.2.1.1; dG'0 0.3 +/- 0.3 kcal/mol (openTECR)
86. ATP:D-ribose-5-phosphate diphosphotransferase (rxn00770): ATP + ribose-5-phosphate <=> AMP + H+ + PRPP. EC 2.7.6.1; dG'0 -2.3 +/- 0.4 kcal/mol (openTECR)
87. ATP:D-ribose-5-phosphate diphosphotransferase (rxn15108): ATP + alpha-D-Ribose 5-phosphate <=> AMP + H+ + PRPP. EC 2.7.6.1; dG'0 -2.3 +/- 0.4 kcal/mol (openTECR)
88. beta-D-Glucose-6-phosphate:NADP+ 1-oxoreductase (rxn01975): NADP + beta-D-Glucose 6-phosphate <=> NADPH + H+ + 6-phospho-D-glucono-1-5-lactone. EC 1.1.1.49; dG'0 -1.0 +/- 1.1 kcal/mol (openTECR)
89. 6-Phospho-D-glucono-1,5-lactone lactonohydrolase (rxn01476): H2O + 6-phospho-D-glucono-1-5-lactone => H+ + 6-Phospho-D-gluconate. EC 3.1.1.31; dG'0 -5.3 +/- 0.4 kcal/mol (eQuilibrator)
90. 6-phospho-D-gluconate:NADP+ 2-oxidoreductase (decarboxylating) (rxn01115): NADP + 6-Phospho-D-gluconate <=> NADPH + CO2 + D-Ribulose5-phosphate. EC 1.1.1.351, 1.1.1.44
91. ATP:D-ribulose-5-phosphate 1-phosphotransferase (rxn01111): ATP + D-Ribulose5-phosphate <=> ADP + H+ + D-Ribulose 1,5-bisphosphate. EC 2.7.1.19; dG'0 -3.1 +/- 1.5 kcal/mol (dGPredictor)
92. 3-phospho-D-glycerate carboxy-lyase (dimerizing; D-ribulose-1,5-bisphosphate-forming) (rxn00018): H2O + CO2 + D-Ribulose 1,5-bisphosphate <=> 2 H+ + 2 3-Phosphoglycerate. EC 4.1.1.39
93. 2-Phospho-D-glycerate 2,3-phosphomutase (rxn01106): 2-Phospho-D-glycerate <=> 3-Phosphoglycerate. EC 5.4.2.1, 5.4.2.11, 5.4.2.12; dG'0 -1.4 +/- 0.2 kcal/mol (openTECR)
94. Methylmalonyl-CoA epimerase (rxn01996): L-methylmalonyl-CoA <=> D-methylmalonyl-CoA. EC 5.1.99.1; dG'0 -0.0 +/- 0.0 kcal/mol (openTECR)
95. Propanoyl-CoA:carbon-dioxide ligase (ADP-forming) (rxn01355): ATP + Propionyl-CoA + H2CO3 <=> ADP + Phosphate + H+ + D-methylmalonyl-CoA. EC 6.4.1.3; dG'0 1.0 +/- 2.8 kcal/mol (openTECR)
96. (S)-3-Hydroxybutanoyl-CoA hydro-lyase (rxn02167): (S)-3-Hydroxybutyryl-CoA <=> H2O + Crotonyl-CoA. EC 4.2.1.-, 4.2.1.17, 4.2.1.55; dG'0 0.8 +/- 0.3 kcal/mol (openTECR)
97. Butanoyl-CoA:oxygen 2-oxidoreductase (rxn00872): Crotonyl-CoA + FADH2 => FAD + Butyryl-CoA. EC 1.3.3.6, 1.3.8.1, 1.3.99.-, 1.3.99.2, 1.3.99.3
98. 3-Hydroxypropionyl-CoA hydro-lyase (rxn02181): 3-Hydroxypropanoyl-CoA <=> H2O + Acrylyl-CoA. EC 4.2.1.116, 4.2.1.17; dG'0 0.7 +/- 0.5 kcal/mol (eQuilibrator)
99. propanoyl-CoA:NADP+ 2-oxidoreductase (rxn00668): NADPH + H+ + Acrylyl-CoA => NADP + Propionyl-CoA. EC 1.3.1.-, 1.3.1.84
100. Propanoyl-CoA:(acceptor) 2,3-oxidoreductase (rxn06691): Propionyl-CoA + Electron-transferring flavoprotein <=> Acrylyl-CoA + Reduced electron-transferring flavoprotein. EC 1.3.99.3
101. R03158 (rxn02261): H2O + 3-Hydroxypropanoyl-CoA => CoA + H+ + Hydracrylic acid. EC 3.1.2.4
102. 3-hydroxypropanoate:NAD+ oxidoreductase (rxn01174): NAD + Hydracrylic acid <=> NADH + H+ + 3-Oxopropanoate. EC 1.1.1.59; dG'0 2.8 +/- 0.0 kcal/mol (openTECR)
103. 3-Oxopropanoate:NAD+ oxidoreductase (decarboxylating, CoA-acetylating) (rxn00501): NAD + CoA + 3-Oxopropanoate <=> NADH + CO2 + Acetyl-CoA. EC 1.2.1.18, 1.2.1.27
104. carbon monoxide dehydrogenase/acetyl-CoA synthase (CODH/ACS) (rxn15962): Acetyl-CoA + H+ + H4MPT <=> CoA + CO + 5-Methyl-H4MPT. EC 1.2.7.4, 1.2.99.2, 2.1.1.-, 2.3.1.-, 2.3.1.169
105. 5-Methyl-5,6,7,8-tetrahydromethanopterin:2-mercaptoethanesulfonate 2-methyltransferas (rxn03020): CoM + 5-Methyl-H4MPT => H4MPT + Methyl CoM. EC 2.1.1.86
106. 2-(Methylthio)ethanesulfonate:N-(7-thioheptanoyl)-3-O-phosphothreonine S-(2-sulfoethyl)thiotransferase (rxn03127): Methyl CoM + HTP <=> Methane + CoM-S-S-CoB. EC 2.8.4.1
107. Methane,NADH:oxygen oxidoreductase (hydroxylating) (rxn00843): NADH + O2 + H+ + Methane => H2O + NAD + Methanol. EC 1.14.13.25
108. Methanol:oxygen oxidereductase (rxn00432): O2 + Methanol => H2O2 + Formaldehyde. EC 1.1.3.13
109. Formaldehyde:NAD+ oxidoreductase (rxn00429): H2O + NAD + Formaldehyde => NADH + Formate + 2 H+. EC 1.2.1.46; dG'0 -9.8 +/- 0.5 kcal/mol (eQuilibrator)
110. 5-methyltetrahydrofolate:NAD+ oxidoreductase (rxn04954): NAD + 5-Methyltetrahydrofolate <=> NADH + H+ + 5-10-Methylenetetrahydrofolate. EC 1.5.1.20
111. 5,10-Methylenetetrahydrofolate:glycine hydroxymethyltransferase (rxn00692): H2O + Glycine + 5-10-Methylenetetrahydrofolate <=> L-Serine + Tetrahydrofolate. EC 2.1.2.1; dG'0 1.5 +/- 0.2 kcal/mol (openTECR)
112. Formate:tetrahydrofolate ligase (ADP-forming) (rxn00690): ATP + Formate + Tetrahydrofolate <=> ADP + Phosphate + 10-Formyltetrahydrofolate. EC 6.3.4.3; dG'0 -2.3 +/- 0.0 kcal/mol (openTECR)
113. 5,10-Methenyltetrahydrofolate 5-hydrolase (decyclizing) (rxn01211): H2O + 5-10-Methenyltetrahydrofolate <=> H+ + 10-Formyltetrahydrofolate. EC 3.5.4.9; dG'0 -0.4 +/- 1.3 kcal/mol (openTECR)
114. (S)-malate:acceptor oxidoreductase (rxn05815): L-Malate + A <=> Oxaloacetate + AH2. EC 1.1.5.4
115. succinate:acceptor oxidoreductase (rxn05836): Succinate + A <=> Fumarate + AH2. EC 1.3.99.1
116. Succinate:ubiquinone oxidoreductase (rxn06109): Succinate + Q <=> Fumarate + QH2. EC 1.3.5.1
117. trimethylamine:electron-transferring flavoprotein oxidoreductase(demethylating) (rxn06177): H2O + (CH3)3N + Electron-transferring flavoprotein <=> Formaldehyde + (CH3)2NH + Reduced electron-transferring flavoprotein. EC 1.5.8.2
118. Formaldehyde:formaldehyde oxidoreductase (rxn00435): H2O + 2 Formaldehyde => Formate + H+ + Methanol. EC 1.2.98.1, 1.2.99.4
119. Methanol: coenzyme M methyltransferase (rxn10568): Methanol + CoM => H2O + Methyl CoM. EC 2.1.1.-, 2.1.1.90
120. Trimethylamine methyltransferase (rxn10613): (CH3)3N + CoM <=> (CH3)2NH + Methyl CoM. EC 2.1.1.-
121. dimethylamine:electron-transferring flavoprotein oxidoreductase (rxn06020): H2O + (CH3)2NH + Electron-transferring flavoprotein <=> Formaldehyde + Methanamine + Reduced electron-transferring flavoprotein. EC 1.5.8.1
122. D-Xylulose-5-phosphate:formaldehyde glycolaldehydetransferase (rxn01048): Formaldehyde + D-Xylulose5-phosphate <=> Glyceraldehyde3-phosphate + Glycerone. EC 2.2.1.3; dG'0 -4.3 +/- 0.7 kcal/mol (eQuilibrator)
123. D-Fructose 6-phosphate:D-glyceraldehyde-3-phosphate glycolaldehyde transferase (rxn00785): D-fructose-6-phosphate + Glyceraldehyde3-phosphate <=> D-Xylulose5-phosphate + D-Erythrose4-phosphate. EC 2.2.1.1; dG'0 1.8 +/- 0.4 kcal/mol (openTECR)
124. D-Ribulose-5-phosphate 3-epimerase (rxn01116): D-Ribulose5-phosphate <=> D-Xylulose5-phosphate. EC 5.1.3.1; dG'0 -0.2 +/- 0.3 kcal/mol (openTECR)
125. Sedoheptulose-7-phosphate:D-glyceraldehyde-3-phosphate glycolaldehyde transferase (rxn15228): Glyceraldehyde3-phosphate + Sedoheptulose7-phosphate <=> D-Xylulose5-phosphate + alpha-D-Ribose 5-phosphate. EC 2.2.1.1; dG'0 0.3 +/- 0.3 kcal/mol (openTECR)
126. D-ribose-5-phosphate aldose-ketose-isomerase (rxn15114): alpha-D-Ribose 5-phosphate <=> D-Ribulose5-phosphate. EC 5.3.1.6; dG'0 0.7 +/- 0.3 kcal/mol (openTECR)
127. D-arabino-hex-3-ulose-6-phosphate formaldehyde-lyase (D-ribulose-5-phosphate-forming) (rxn03643): Formaldehyde + D-Ribulose5-phosphate <=> D-arabino-6-Phospho-hex-3-ulose. EC 4.1.2.43; dG'0 -6.1 +/- 0.0 kcal/mol (openTECR)
128. D-arabino-hex-3-ulose-6-phosphate isomerase (rxn03644): D-arabino-6-Phospho-hex-3-ulose <=> D-fructose-6-phosphate. EC 5.3.1.27; dG'0 -3.2 +/- 0.0 kcal/mol (openTECR)
129. ATP:D-fructose-6-phosphate 1-phosphotransferase (rxn00545): ATP + D-fructose-6-phosphate <=> ADP + H+ + D-fructose-1,6-bisphosphate. EC 2.7.1.11; dG'0 -4.7 +/- 0.7 kcal/mol (openTECR)
130. D-Fructose-1,6-bisphosphate 1-phosphohydrolase (rxn00549): H2O + D-fructose-1,6-bisphosphate => Phosphate + D-fructose-6-phosphate. EC 3.1.3.11; dG'0 -2.7 +/- 1.1 kcal/mol (openTECR)
131. sedoheptulose-7-phosphate:D-glyceraldehyde-3-phosphate glyceronetransferase (rxn01333): Glyceraldehyde3-phosphate + Sedoheptulose7-phosphate <=> D-fructose-6-phosphate + D-Erythrose4-phosphate. EC 2.2.1.2; dG'0 0.0 +/- 0.3 kcal/mol (openTECR)
132. beta-D-Fructose 6-phosphate:D-glyceraldehyde-3-phosphate glycolaldehyde transferase (rxn15271): Glyceraldehyde3-phosphate + beta-D-Fructose 6-phosphate <=> D-Xylulose5-phosphate + D-Erythrose4-phosphate. EC 2.2.1.1; dG'0 1.8 +/- 0.4 kcal/mol (openTECR)
133. TRANSALDOL-RXN.d (rxn29919): Glyceraldehyde3-phosphate + Sedoheptulose7-phosphate <=> D-Erythrose4-phosphate + beta-D-Fructose 6-phosphate. EC 2.2.1.2; dG'0 0.0 +/- 0.3 kcal/mol (openTECR)
134. ATP:D-fructose-6-phosphate 1-phosphotransferase (rxn15493): ATP + beta-D-Fructose 6-phosphate <=> ADP + H+ + beta-D-Fructose 1,6-bisphosphate. EC 2.7.1.11; dG'0 -4.7 +/- 0.7 kcal/mol (openTECR)
135. beta-D-fructose-1,6-bisphosphate D-glyceraldehyde-3-phosphate-lyase (glycerone-phosphate-forming) (rxn15116): beta-D-Fructose 1,6-bisphosphate <=> Glycerone-phosphate + Glyceraldehyde3-phosphate. EC 4.1.2.13; dG'0 5.6 +/- 0.5 kcal/mol (openTECR)
136. D-glyceraldehyde-3-phosphate:ferredoxin oxidoreductase (rxn07191): H2O + Glyceraldehyde3-phosphate + Oxidizedferredoxin <=> 3 H+ + 3-Phosphoglycerate + Reducedferredoxin. EC 1.2.7.5, 1.2.7.6
137. citrate hydroxymutase (rxn15171): Citrate <=> D-threo-Isocitric acid. EC 4.2.1.3; dG'0 1.8 +/- 0.4 kcal/mol (openTECR)
138. Isocitrate:NADP+ oxidoreductase (decarboxylating) (rxn15022): NADP + D-threo-Isocitric acid <=> NADPH + CO2 + 2-Oxoglutarate. EC 1.1.1.42
139. Isocitrate:NAD+ oxidoreductase (decarboxylating) (rxn00505): NAD + Isocitrate <=> NADH + CO2 + 2-Oxoglutarate. EC 1.1.1.286, 1.1.1.41
140. Isocitrate:NADP+ oxidoreductase (decarboxylating) (rxn15023): NADP + D-erythro-Isocitric acid <=> NADPH + CO2 + 2-Oxoglutarate. EC 1.1.1.42
141. Isocitrate:NAD+ oxidoreductase (decarboxylating) (rxn15056): NAD + D-threo-Isocitric acid <=> NADH + CO2 + 2-Oxoglutarate. EC 1.1.1.286, 1.1.1.41
142. Isocitrate:NAD+ oxidoreductase (decarboxylating) (rxn15057): NAD + D-erythro-Isocitric acid <=> NADH + CO2 + 2-Oxoglutarate. EC 1.1.1.286
143. citrate hydroxymutase (rxn15172): Citrate <=> D-erythro-Isocitric acid. EC 4.2.1.3; dG'0 1.8 +/- 0.4 kcal/mol (openTECR)
144. isocitrate glyoxylate-lyase (succinate-forming) (rxn15046): D-erythro-Isocitric acid <=> Succinate + Glyoxalate. EC 4.1.3.1; dG'0 2.9 +/- 1.0 kcal/mol (openTECR)
145. isocitrate glyoxylate-lyase (succinate-forming) (rxn00336): Isocitrate <=> Succinate + Glyoxalate. EC 4.1.3.1; dG'0 2.9 +/- 1.0 kcal/mol (openTECR)
146. isocitrate glyoxylate-lyase (succinate-forming) (rxn15045): D-threo-Isocitric acid <=> Succinate + Glyoxalate. EC 4.1.3.1; dG'0 2.9 +/- 1.0 kcal/mol (openTECR)
147. ATP:alpha-D-glucose 6-phosphotransferase (rxn15249): ATP + alpha-D-Glucose <=> ADP + H+ + alpha-D-Glucose 6-phosphate. EC 2.7.1.1, 2.7.1.2; dG'0 -3.3 +/- 0.3 kcal/mol (openTECR)
148. alpha-D-Glucose 6-phosphate ketol-isomerase (rxn15364): alpha-D-Glucose 6-phosphate <=> beta-D-Fructose 6-phosphate. EC 5.3.1.9; dG'0 0.7 +/- 0.3 kcal/mol (openTECR)
149. ADP:D-fructose-6-phosphate 1-phosphotransferase (rxn15952): ADP + beta-D-Fructose 6-phosphate <=> AMP + H+ + beta-D-Fructose 1,6-bisphosphate. EC 2.7.1.146; dG'0 -5.4 +/- 0.3 kcal/mol (eQuilibrator)
150. beta-D-Fructose 1,6-bisphosphate 1-phosphohydrolase (rxn15494): H2O + beta-D-Fructose 1,6-bisphosphate <=> Phosphate + beta-D-Fructose 6-phosphate. EC 3.1.3.11; dG'0 -2.7 +/- 1.1 kcal/mol (openTECR)
151. D-arabino-hex-3-ulose-6-phosphate isomerase (rxn16622): D-arabino-6-Phospho-hex-3-ulose <=> beta-D-Fructose 6-phosphate. EC 5.3.1.27; dG'0 -3.2 +/- 0.0 kcal/mol (openTECR)
152. Polyphosphate:D-glucose 6-phosphotransferase (rxn15314): alpha-D-Glucose => alpha-D-Glucose 6-phosphate. EC 2.7.1.63; dG'0 -212.9 +/- 1.5 kcal/mol (dGPredictor)
153. ADP:D-glucose 6-phosphotransferase (rxn15953): ADP + alpha-D-Glucose <=> AMP + H+ + alpha-D-Glucose 6-phosphate. EC 2.7.1.147; dG'0 -3.4 +/- 1.5 kcal/mol (dGPredictor)
154. 4-hydroxybutyrate:CoA ligase (AMP-forming) (rxn16139): ATP + CoA + 4-Hydroxybutanoate <=> PPi + AMP + 4-Hydroxybutyryl-CoA. EC 6.2.1.-, 6.2.1.40; dG'0 -3.2 +/- 1.6 kcal/mol (dGPredictor)
155. 3-hydroxypropionate:CoA ligase (AMP-forming) (rxn16146): PPi + AMP + 3-Hydroxypropanoyl-CoA <=> ATP + CoA + Hydracrylic acid. EC 6.2.1.36
156. 3-hydroxypropionate:NADP+ oxidoreductase (rxn16149): NADP + Hydracrylic acid <=> NADPH + H+ + 3-Oxopropanoate. EC 1.1.1.-, 1.1.1.298; dG'0 2.9 +/- 2.1 kcal/mol (dGPredictor)
157. 3-Oxopropanoate:NADP+ oxidoreductase (decarboxylating, CoA-acetylating) (rxn00502): NADP + CoA + 3-Oxopropanoate <=> NADPH + CO2 + Acetyl-CoA. EC 1.2.1.18
158. S-Formylglutathione hydrolase (rxn00377): H2O + S-Formylglutathione => GSH + Formate + H+. EC 3.1.2.12; dG'0 -10.2 +/- 0.6 kcal/mol (eQuilibrator)
159. 3-oxopropanoate:NADP+ oxidoreductase (CoA-malonylating) (rxn00532): NADP + CoA + 3-Oxopropanoate <=> NADPH + H+ + Malonyl-CoA. EC 1.2.1.-, 1.2.1.18, 1.2.1.75
160. D-ribose-5-phosphate aldose-ketose-isomerase (rxn00777): ribose-5-phosphate <=> D-Ribulose5-phosphate. EC 5.3.1.6; dG'0 0.7 +/- 0.3 kcal/mol (openTECR)
161. 5,10-methylenetetrahydrofolate:NADP+ oxidoreductase (rxn00907): NADP + 5-10-Methylenetetrahydrofolate <=> NADPH + 5-10-Methenyltetrahydrofolate. EC 1.5.1.5; dG'0 1.2 +/- 0.0 kcal/mol (openTECR)
162. glycine synthase (rxn00908): NAD + Glycine + Tetrahydrofolate <=> NADH + CO2 + NH3 + 5-10-Methylenetetrahydrofolate. EC 1.4.4.2, 1.8.1.4, 2.1.2.10
163. ATP:D-Gluconate 6-phosphotransferase (rxn01275): ATP + GLCN <=> ADP + H+ + 6-Phospho-D-gluconate. EC 2.7.1.12; dG'0 -3.6 +/- 1.5 kcal/mol (dGPredictor)
164. 6-Phospho-D-gluconate hydro-lyase(2-dehydro-3-deoxy-6-phospho-D-gluconate-forming) (rxn01477): 6-Phospho-D-gluconate => H2O + 2-Keto-3-deoxy-6-phosphogluconate. EC 4.2.1.12; dG'0 -9.3 +/- 0.7 kcal/mol (eQuilibrator)
165. Formylmethanofuran:5,6,7,8-tetrahydromethanopterin 5-formyltransferase (rxn02431): Methanofuran + 5-Formyl-H4MPT => H+ + Formylmethanofuran + H4MPT. EC 2.3.1.101
166. Formylmethanofuran:(acceptor) oxidoreductase (rxn06294): H2O + Formylmethanofuran + A <=> CO2 + Methanofuran + AH2. EC 1.2.99.5
167. 5,10-Methenyltetrahydromethanopterin 10-hydrolase (decyclizing) (rxn02480): H2O + 5,10-Methenyltetrahydromethanopterin <=> H+ + 5-Formyl-H4MPT. EC 3.5.4.27
168. 5,10-Methylenetetrahydromethanopterin:coenzyme-F420 oxidoreductase (rxn03079): H+ + Coenzyme F420 + 5,10-Methylenetetrahydromethanopterin <=> Reduced coenzyme F420 + 5,10-Methenyltetrahydromethanopterin. EC 1.12.98.2, 1.5.98.1, 1.5.99.9
169. 5,10-Methylenetetrahydromethanopterin:coenzyme-F420 oxidoreductase (rxn03085): Reduced coenzyme F420 + 5,10-Methylenetetrahydromethanopterin <=> Coenzyme F420 + 5-Methyl-H4MPT. EC 1.5.98.2, 1.5.99.11
170. Coenzyme B:coenzyme M:methanophenazine oxidoreductase (rxn03126): CoM-S-S-CoB + Dihydromethanophenazine <=> CoM + HTP + Methanophenazine. EC 1.8.98.1
171. monomethylamine:5-hydroxybenzimidazolylcobamide Co-methyltransferase (rxn16844): Methanamine + CoM <=> NH3 + Methyl CoM. EC 2.1.1.248
172. dimethylamine:5-hydroxybenzimidazolylcobamide Co-methyltransferase (rxn16845): (CH3)2NH + CoM <=> Methanamine + Methyl CoM. EC 2.1.1.249
173. S-(hydroxymethyl)glutathione synthase (rxn04791): GSH + Formaldehyde <=> S-(Hydroxymethyl)glutathione. EC 4.4.1.22; dG'0 -2.4 +/- 0.7 kcal/mol (eQuilibrator)
174. S-(hydroxymethyl)glutathione dehydrogenase (rxn04792): NAD + S-(Hydroxymethyl)glutathione <=> NADH + H+ + S-Formylglutathione. EC 1.-.-.-, 1.1.1.284; dG'0 2.8 +/- 0.7 kcal/mol (eQuilibrator)
175. hydrogen:N5,N10-methenyltetraydromethanopterin oxidoreductase (rxn06696): 5,10-Methenyltetrahydromethanopterin + H2 <=> H+ + 5,10-Methylenetetrahydromethanopterin. EC 1.12.98.2
176. R08059 (rxn07848): NADP + 5,10-Methylenetetrahydromethanopterin <=> NADPH + 5,10-Methenyltetrahydromethanopterin. EC 1.5.1.-
177. R08058 (rxn07847): Formaldehyde + H4MPT <=> H2O + 5,10-Methylenetetrahydromethanopterin. EC 4.2.1.147, 4.3.-.-
178. R08060 (rxn07849): H2O + Formylmethanofuran => Formate + Methanofuran. EC 1.2.99.5
179. ATP:(R)-glycerate 2-phosphotransferase (rxn08647): ATP + Glycerate <=> ADP + H+ + 2-Phospho-D-glycerate. EC 2.7.1.-, 2.7.1.165, 2.7.1.31; dG'0 -1.6 +/- 0.2 kcal/mol (eQuilibrator)
180. glyceraldehyde ferredoxin oxidoreductase (rxn14108): H2O + D-Glyceraldehyde + Oxidizedferredoxin <=> 3 H+ + Glycerate + Reducedferredoxin. EC 1.2.7.5
181. methanol:ferricytochrome-c oxidoreductase (rxn14207): 2 Cytochrome c3+ + Methanol <=> Formaldehyde + 2 Cytochrome c2+. EC 1.1.2.7
182. ATP:2-dehydro-3-deoxy-D-gluconate 6-phosphotransferase (rxn15220): ATP + 2-keto-3-deoxygluconate <=> ADP + H+ + 2-Dehydro-3-deoxy-D-galactonate 6-phosphate. EC 2.7.1.45
183. 6-Phospho-D-gluconate hydro-lyase(2-dehydro-3-deoxy-6-phospho-D-gluconate-forming) (rxn15296): 6-Phospho-D-gluconate => H2O + 2-Dehydro-3-deoxy-D-galactonate 6-phosphate. EC 4.2.1.12
184. R08570 (rxn15750): 2-keto-3-deoxygluconate <=> Pyruvate + D-Glyceraldehyde. EC 4.1.2.-, 4.1.2.51; dG'0 4.4 +/- 0.0 kcal/mol (openTECR)
185. D-glyceraldehyde:acceptor oxidoreductase (FAD-containing) (rxn40156): H2O + D-Glyceraldehyde + A <=> Glycerate + AH2. EC 1.2.99.8
186. methane,quinol:oxygen oxidoreductase (rxn16360): O2 + Methane + p-Hydroquinone <=> H2O + Methanol + C15602. EC 1.14.18.3
187. (S)-malate:quinone oxidoreductase (rxn39263): L-Malate + C15602 <=> Oxaloacetate + p-Hydroquinone
188. butanoyl-CoA:NADP+ 2,3-oxidoreductase (rxn16586): NADPH + H+ + Crotonyl-CoA => NADP + Butyryl-CoA. EC 1.3.1.38, 1.3.1.86; dG'0 -13.7 +/- 0.7 kcal/mol (eQuilibrator)
189. methanol:ferricytochrome-c oxidoreductase (rxn39283): Methanol + 2 Cytochrome cL <=> Formaldehyde + 2 H+ + 2 Reduced cytochrome cL
190. succinate:quinone oxidoreductase (rxn39326): Succinate + C15602 <=> Fumarate + p-Hydroquinone
191. D-glyceraldehyde-3-phosphate:ferredoxin oxidoreductase (rxn39795): H2O + Glyceraldehyde3-phosphate + 2 Oxidizedferredoxin <=> 3 H+ + 3-Phosphoglycerate + 2 Reducedferredoxin
192. unnamed reaction (rxn40099): CoA + CO + 5-Methyltetrahydrofolate => Acetyl-CoA + H+ + Tetrahydrofolate
193. D-glyceraldehyde:NADP+ oxidoreductase (rxn40365): H2O + NADP + D-Glyceraldehyde => NADPH + 2 H+ + Glycerate. EC 1.2.1.89; dG'0 -11.7 +/- 1.5 kcal/mol (dGPredictor)